NOD1 and NOD2 signaling pathways and interaction partners
NOD1 and NOD2 Signaling in Infection and Inflammation. Lilian O. Moreira, et al. Front Immunol. 2012;3:328. PMC3492658, F1

NOD1 and NOD2 signaling pathways and interaction partners. The canonical adaptor protein required for the activation of the signaling pathways downstream of NOD1 and NOD2 is the CARD-containing kinase RIPK2, a protein that interacts with NOD1 or NOD2 via homotypic CARD–CARD interactions leading to the activation of NF-κB and MAPKs. NOD/RIPK2 signaling can be inhibited by caspase-12 and/or A20. NOD1 and NOD2 proteins may also interact with the NLRP3 inflammasome, which leads to caspase-1 activation and IL-18 and IL-1β production. Viral ssRNA triggers a signaling pathway that is dependent on NOD2 and MAVS, leading to the activation of IRF3 and the induction of type I interferon. NOD1 and NOD2 activate the autophagy machinery through their interactions with ATG16L1 protein. Abbreviations include: NOD1, nucleotide-binding oligomerization domain 1; NOD2, nucleotide-binding oligomerization domain 2; RIPK2, receptor-interacting serine/threonine-protein kinase 2; CARD, caspase recruitment domain; JNK, c-Jun N-terminal kinases; TAK1, transforming growth factor-beta-activated kinase 1 TAK1; cIAP, inhibitor of apoptosis protein; NEMO, NF-κB essential modulator; IKK-γ, inhibitor of nuclear factor kappa-B kinase-gamma; IKK, I-kappa-B kinase; Ub, ubiquitinated; A20, ubiquitin-modified enzyme; ERK, extracellular-signal-regulated kinases; ASC, apoptosis-associated speck-like protein containing a CARD; IL-1β, interleukin-1; IL-18, interleukin-18; ssRNA, single-stranded RNA; MAVS, mitochondria anti-virus signaling protein; IFR3, interferon regulatory factor 3; Atg, autophagy-related gene; MAPK, mitogen-activated protein kinase; NF-κB, nuclear factor κB. Specific Domains of NOD1 and NOD2 are indicated: NBD or NACHT (green rectangle); LRR (hatched rectangle); CARD (purple rectangle).

Candidate Homo sapiens genes, from OCR of the figure and alias matching: DAP, IL1B, IRF3, CARD9, BID, NOD2, RIPK2, NOD1, NLRP3, MAVS, ATG5, ATG12
Candidate Mus musculus genes, from OCR of the figure and alias matching: Dap, Irf3, Ifna, Card9, Bid, Nod2, Ripk2, Nod1, Nlrp3, Mavs, Atg5, Atg12
